# mediator of RNA polymerase II transcription subunit 15
KEGG ortholog K15157
Symbol: MED15

[Functional classification]
KEGG Orthology (KO) > Brite Hierarchies > Protein families: genetic information processing > Transcription machinery
Transcription machinery > Eukaryotic type > RNA polymerase II system > Mediator complex > Tail

[Genes in model organisms]
Homo sapiens (human): MED15
Mus musculus (house mouse): Med15
Drosophila melanogaster (fruit fly): MED15
Rattus norvegicus (rat): Med15
Danio rerio (zebrafish): med15

[References]
Kato Y et al. A component of the ARC/Mediator complex required for TGF beta/Nodal signalling. Nature 418:641-6 (2002) PMID:12167862
